Transcriptional Control of Circadian Rhythms and Metabolism: A Matter of Time and Space
Transcriptional Control of Circadian Rhythms and Metabolism: A Matter of Time and Space. Yong Hoon Kim, et al. Endocr Rev. 2020 Oct;41(5):707-732. PMC7334005, F6

Metabolic regulation of the clock. Activated AMP-activated protein kinase (AMPK) phosphorylates CRY1 to induce its degradation, which results in reprogramming of the liver clock. Many metabolic pathways such as heme biosynthesis and NAD+ production, are regulated in a circadian manner at the transcriptional level. NAD+ regulates activity of sirtuin 1 (SIRT1) that deacetylates clock TFs and their associated factors and histones. Heme serves as an endogenous ligand that potentiates REV-ERB activity. The hexosamine biosynthesis pathway regulates O-GlcNAc transferase (OGT) activity, which controls the stability and transcriptional function of clock TFs.

Text mining of the figure suggests these Homo sapiens genes: CRY1, SIRT1, NAMPT, PER2, BMAL1, HDAC2, HDAC3, NCOR1, OGT, ALAS1
